Pathway figure: Utilizing Patient-Derived Epithelial Ovarian Cancer Tumor Organoids to Predict Carboplatin Resistance
Paper: Utilizing Patient-Derived Epithelial Ovarian Cancer Tumor Organoids to Predict Carboplatin Resistance. Justin W. Gorski, et al. Biomedicines. 2021 Aug;9(8):1021. PMC8394135, F6

Caption: Differential expression analysis of carboplatin-resistant TO versus carboplatin-sensitive subjects. (A) Pathway analysis of genes differentially expressed between carboplatin-resistant and carboplatin-sensitive TOs. (B) Network analysis of the pathways differentially expressed between carboplatin-resistant and carboplatin-sensitive TOs.
